Reaction: S-adenosyl-L-methionine:N-acetyldemethylphosphinothricin P-methyltransferase
KEGG reaction R13411

Equation:
2 S-Adenosyl-L-methionine + N-Acetyldemethylphosphinothricin + Reduced acceptor <=> S-Adenosyl-L-homocysteine + 5'-Deoxyadenosine + L-Methionine + N-Acetylphosphinothricin + Acceptor

Compounds:
- S-Adenosyl-L-methionine (C00019, C15H22N6O5S)
- S-Adenosyl-L-homocysteine (C00021, C14H20N6O5S)
- Acceptor (C00028)
- Reduced acceptor (C00030)
- L-Methionine (C00073, C5H11NO2S)
- 5'-Deoxyadenosine (C05198, C10H13N5O3)
- N-Acetyldemethylphosphinothricin (C17949, C6H12NO5P)
- N-Acetylphosphinothricin (C17952, C7H14NO5P)

Substrate-product pairs:
- N-Acetyldemethylphosphinothricin / N-Acetylphosphinothricin (RC02376)

Pathways:
- Phosphonate and phosphinate metabolism (map00440)
- Biosynthesis of secondary metabolites (map01110)

Enzymes:
- N-acetyldemethylphosphinothricin P-methyltransferase (EC 2.1.1.326)

Orthologs:
- P-methyltransferase (phpK, K12914)

Comment:
- three-step reaction (see R13182+R13412+R13183)
